Compound: S-(2,2-Dichloro-1-hydroxy)ethyl glutathione
KEGG compound C14861

[Properties]
  Formula: C12H19Cl2N3O7S
  Exact mass: 419.0321
  Mol weight: 420.27

[Reactions]
  2,2-Dichloroacetaldehyde + Glutathione <=> S-(2,2-Dichloro-1-hydroxy)ethyl glutathione (R07091, EC 2.5.1.18)

[Pathways]
  Metabolism of xenobiotics by cytochrome P450 (map00980)

[Cross-references]
  PubChem: 17395859
  NIKKAJI: J2.789.590E
